Organism: Salmonella arizonae (strain ATCC BAA-731 / CDC346-86 / RSK2980)

Sub-pathway: protein N(6)-(lipoyl)lysine from octanoyl-[acyl-carrier-protein]
Step 2 of 2: Lipoyl synthase, gene lipA (SARI_02300), UniProt A9MKE4, EC 2.8.1.8
  [[Fe-S] cluster scaffold protein carrying a second [4Fe-4S](2+) cluster] + N(6)-octanoyl-L-lysyl-[protein] + 2 oxidized [2Fe-2S]-[ferredoxin] + 2 S-adenosyl-L-methionine + 4 H(+) = [[Fe-S] cluster scaffold protein] + N(6)-[(R)-dihydrolipoyl]-L-lysyl-[protein] + 4 Fe(3+) + 2 hydrogen sulfide + 2 5'-deoxyadenosine + 2 L-methionine + 2 reduced [2Fe-2S]-[ferredoxin] [RHEA:16585]
  Cofactors: [4Fe-4S] cluster
  Location: Cytoplasm
  Evidence for the pathway: by sequence model

Pathway: protein lipoylation via endogenous pathway (protein modification) in Salmonella arizonae (strain ATCC BAA-731 / CDC346-86 / RSK2980).
